# flavonoid O-methyltransferase
KEGG ortholog K13272
Symbol: AOMT, CROMT2
EC: 2.1.1.267

Reactions catalysed:
Myricetin + S-Adenosyl-L-methionine <=> Laricitrin + S-Adenosyl-L-homocysteine (R06815)
Laricitrin + S-Adenosyl-L-methionine <=> Syringetin + S-Adenosyl-L-homocysteine (R06816)

Pathways:
Flavone and flavonol biosynthesis (map00944)
Biosynthesis of secondary metabolites (map01110)

Functional classification:
Enzymes > 2. Transferases > 2.1  Transferring one-carbon groups > 2.1.1  Methyltransferases > 2.1.1.267  flavonoid 3',5'-methyltransferase

Cross-references:
GO: 0033799 0070448

References:
Cacace S et al. A flavonol O-methyltransferase from Catharanthus roseus performing two sequential methylations. Phytochemistry 62:127-37 (2003) doi:10.1016/S0031-9422(02)00483-1
Hugueney P et al. A novel cation-dependent O-methyltransferase involved in anthocyanin methylation in grapevine. Plant Physiol 150:2057-70 (2009) doi:10.1104/pp.109.140376
